Induction of autophagy and toll-like receptor signaling by graphene oxide
Homo sapiens pathway, WikiPathways WP5336
Classified as: cytokine mediated signaling pathway; classic metabolic pathway

Graphene oxide has been found in the RAW264.7 to trigger a cytokine response and resulting autophagy. It was found to be mediated by  activation of TLR4 and TLR9, signalling MyD88, TRAF6, and NF-κB, resulting in cytokine expression. However, TLR signaling did not cause IFN-β expression nor IRF3 activation. The process also shows activation of Beclin 1 and LC3.

Steps of the pathway:
- Graphene oxide stimulates TLR4
- TLR4 -> (TRAF6, MYD88)
- TLR4 -> TRIF
- (TRAF6, MYD88) -> [autophagy]
- (TRAF6, MYD88) -> NF-kappaB (NFKB1)
- NF-kappaB (NFKB1) -> TNF-alpha [nucleus]
- NF-kappaB (NFKB1) -> IFN-gamma (IFNG) [nucleus]
- TRIF -> [autophagy]
- Graphene oxide stimulates TLR9
- TLR9 -> (TRAF6, MYD88)

Also drawn, without a connecting line: Beclin1 (BECN1); LC3 (MAP1LC3A); IRF3; IFN-beta (IFNB1) [nucleus]

Gene products (11): IFNB1, IFNG, TNF, NFKB1, TRAF6, MYD88, TLR4, IRF3, TLR9, BECN1, MAP1LC3A

Small molecules: Graphene oxide

Linked pathways: autophagy
Notes on components:
- Graphene oxide: graphene oxide
- IFN-gamma (IFNG): ID annotation derived from the label.
- TNF-alpha: ID annotation derived from the label.
- NF-kappaB (NFKB1): ID annotation derived from the label.
- LC3 (MAP1LC3A): Guess based on Wikipedia, which mentions this LC3 in the context of autophagy.
References:
- Chen GY et al. (2012) Simultaneous induction of autophagy and toll-like receptor signaling pathways by graphene oxide. Biomaterials. PMID 22704844